# Diphenadione
KEGG compound C18698

Properties
- Formula: C23H16O3
- Exact mass: 340.1099
- Mol weight: 340.3713

Classification
- Pesticides > Pesticides > Rodenticides > Others

Comment
- Same as: D07136

Cross-references
- CAS: 82-66-6
- PubChem: 124489372
- ChEBI: 81896
